SRCAP (Homo sapiens): relations recorded in Comparative Toxicogenomics Database
Pathway Commons computed the links between genes from records about chemicals. Many just mean that two genes share a chemical or a treatment in the cited papers.

SRCAP has its state changed by AQP7 [PMID 11972053, 32406909]; AQP9 [PMID 11972053, 19341753, 32406909]; AS3MT [PMID 28537708, 32406909]; CTSL [PMID 23968587, 32406909]; GSTO1 [PMID 16930657, 32406909]; OGA; PNP [PMID 12928150, 19248796, 32406909]; SLCO1B1 [PMID 16479312, 32406909].
SRCAP is affected by 17beta-estradiol [PMID 23019147]; CGP 52608 [PMID 28238834]; FR900359 [PMID 37730182]; Lactic Acid [PMID 30851411]; N-methyl-4-phenylpyridinium [PMID 24675778]; acrolein [PMID 32699268]; acrylamide [PMID 32763439]; aflatoxin B1 [PMID 30157460]; alpha-pinene [PMID 32699268]; arsenite(3-) [PMID 32406909]; benzo[a]pyrene [PMID 27901495]; benzo[e]pyrene [PMID 30157460]; bisphenol A [PMID 31601247]; butanal [PMID 26079696]; caffeine [PMID 35688186]; cisplatin [PMID 27594783]; coumarin [PMID 35688186]; dicrotophos [PMID 28302478]; doxorubicin [PMID 29803840]; enzyme inhibitor [PMID 23301498]; methapyrilene [PMID 30157460]; ozone [PMID 32699268, 35430440]; ribonucleotide; silicon dioxide [PMID 25351596]; sodium arsenite [PMID 22714537].
SRCAP is affected by urethane [PMID 28818685]; volatile organic compound [PMID 32699268].
SRCAP is in a complex with G3BP1; RORA.